zinc chloride
Hydra vulgaris, Comparative Toxicogenomics Database, MeSH C016837

Zinc chloride results in increased expression of mRNA:
- CAT (PMID 22521743)
